DPM1 deficiency
KEGG variant 8813v1, Homo sapiens
Type: Loss of function
Gene: DPM1  dolichol-phosphate mannosyltransferase subunit 1 isoform 3

Variations:
  mutations; OmimVar: 603503

Networks:
  N-Glycan biosynthesis (nt06015)

Diseases:
  Congenital disorders of glycosylation type I (H00118)

References:
  Kim S et al. Dolichol phosphate mannose synthase (DPM1) mutations define congenital disorder of glycosylation Ie (CDG-Ie) J Clin Invest 105:191-8 (2000) PMID:10642597
